Pathway: Dorso-ventral axis formation - Homo sapiens (human)
KEGG pathway hsa04320
Organism: Homo sapiens (human) (Eukaryotes > Animals > Mammals > Primates)
Class: Organismal Systems > Development

[Interactions and regulation]
* EGFR activates GRB2.
* SOS1/SOS2 binds GRB2.
* KRAS binds GRB2.
* KRAS activates BRAF.
* BRAF phosphorylates MAP2K1.
* MAP2K1 phosphorylates MAPK1/MAPK3.
* MAPK1/MAPK3 phosphorylates ETS1/ETS2.
* MAPK1/MAPK3 inhibits ETV6/ETV7.

[Genes]
* EGFR (1956): epidermal growth factor receptor [K04361; EC 2.7.10.1]
* GRB2 (2885): growth factor receptor bound protein 2 [K04364]
* SOS1 (6654): SOS Ras/Rac guanine nucleotide exchange factor 1 [K03099]
* SOS2 (6655): SOS Ras/Rho guanine nucleotide exchange factor 2 [K03099]
* KRAS (3845): KRAS proto-oncogene, GTPase [K07827]
* BRAF (673): B-Raf proto-oncogene, serine/threonine kinase [K04365; EC 2.7.11.1]
* MAP2K1 (5604): mitogen-activated protein kinase kinase 1 [K04368; EC 2.7.12.2]
* MAPK1 (5594): mitogen-activated protein kinase 1 [K04371; EC 2.7.11.24]
* MAPK3 (5595): mitogen-activated protein kinase 3 [K04371; EC 2.7.11.24]
* ETV6 (2120): ETS variant transcription factor 6 [K03211]
* ETV7 (51513): ETS variant transcription factor 7 [K03211]
* ETS1 (2113): ETS proto-oncogene 1, transcription factor [K02678]
* ETS2 (2114): ETS proto-oncogene 2, transcription factor [K02678]
* NOTCH1 (4851): notch receptor 1 [K02599]
* NOTCH2 (4853): notch receptor 2 [K02599, K20994]
* NOTCH3 (4854): notch receptor 3 [K02599, K20995]
* NOTCH4 (4855): notch receptor 4 [K02599, K20996]
* CPEB1 (64506): cytoplasmic polyadenylation element binding protein 1 [K02602]
* CPEB2 (132864): cytoplasmic polyadenylation element binding protein 2 [K02602]
* CPEB3 (22849): cytoplasmic polyadenylation element binding protein 3 [K02602]
* CPEB4 (80315): cytoplasmic polyadenylation element binding protein 4 [K02602]
* PIWIL4 (143689): piwi like RNA-mediated gene silencing 4 [K02156]
* PIWIL3 (440822): piwi like RNA-mediated gene silencing 3 [K02156]
* PIWIL2 (55124): piwi like RNA-mediated gene silencing 2 [K02156]
* PIWIL1 (9271): piwi like RNA-mediated gene silencing 1 [K02156]
* FMN2 (56776): formin 2 [K02184]
* SPIRE1 (56907): spire type actin nucleation factor 1 [K02098]
* SPIRE2 (84501): spire type actin nucleation factor 2 [K02098]
